Reaction: hopanoid = squalene
Not balanced or not checked.
Compounds:
- hopanoid (MNXM11831; chebi:51963)
- squalene (MNXM1363956; chebi:15440), C30H50, charge 0, SMILES CC(C)=CCC/C(C)=C/CC/C(C)=C/CC/C=C(\C)CC/C=C(\C)CCC=C(C)C

The same reaction in each source database:
- KEGG: Squalene <=> Hopanoid
- SABIO-RK: Squalene = Hopanoid
- ModelSEED: Supraene = Hopanoid

Names: R02876; squalene--hopene cyclase
EC numbers: 5.4.99.17 (squalene--hopene cyclase)
Source identifiers: KEGG R02876, SABIO-RK 2738, ModelSEED rxn06267
MetaNetX MNXR147889
